Reaction: (25R)-3-oxocholest-4-en-26-oate (MNXM100988) + 6 an oxidized ferredoxin [iron-sulfur] cluster (MNXM178) + 4 H2O (WATER) = 6 a reduced ferredoxin [iron-sulfur] cluster (MNXM169) + 5 H(+) (MNXM1) + 3 O2 (MNXM735438) + cholest-4-en-3-one (MNXM973)
Mass and charge balanced.
Compounds:
- (25R)-3-oxocholest-4-en-26-oate (MNXM100988; chebi:71570), C27H41O3, charge -1, SMILES C[C@H](CCC[C@@H](C)[C@H]1CC[C@H]2[C@@H]3CCC4=CC(=O)CC[C@]4(C)[C@H]3CC[C@]12C)C(=O)[O-]
- an oxidized ferredoxin [iron-sulfur] cluster (MNXM178; metacycM:Oxidized-ferredoxins), Fe2S2*8, charge 2, SMILES [*][*][Fe+3]1([*][*])[S-2][Fe+3]([*][*])([*][*])[S-2]1
- H2O (WATER; mnx:WATER), H2O, charge 0, SMILES [H]O[H]
- a reduced ferredoxin [iron-sulfur] cluster (MNXM169; metacycM:Reduced-ferredoxins), Fe2S2*8, charge 1, SMILES [*][*][Fe+2]1([*][*])[S-2][Fe+3]([*][*])([*][*])[S-2]1
- H(+) (MNXM1; mnx:PROTON), H, charge 1, SMILES [H+]
- O2 (MNXM735438; chebi:15379), O2, charge 0, SMILES O=O
- cholest-4-en-3-one (MNXM973; chebi:16175), C27H44O, charge 0, SMILES CC(C)CCC[C@@H](C)[C@H]1CC[C@H]2[C@@H]3CCC4=CC(=O)CC[C@]4(C)[C@H]3CC[C@]12C

The same reaction in each source database:
- MetaCyc: cholest-4-en-3-one + 3 dioxygen + 6 a reduced ferredoxin [iron-sulfur] cluster + 5 H+ => (25R)-3-oxocholest-4-en-26-oate + 4 H2O + 6 an oxidized ferredoxin [iron-sulfur] cluster

Names: cholest-4-en-3-one 26-monooxygenase [(25R)-3-oxocholest-4-en-26-oate forming]
EC numbers: 1.14.15.28 (cholest-4-en-3-one 26-monooxygenase [(25R)-3-oxocholest-4-en-26-oate forming])
Source identifiers: MetaCyc RXN-17649
MetaNetX MNXR151046
